Caption: Tryptophan metabolism according to the KEGG database. The dysregulated metabolites or pathways related to RCC identified in this study are marked in red. CoA, coenzyme A; KEGG, Kyoto Encyclopedia of Genes and Genomes; RCC, renal cell carcinoma
Paper: Identification of biomarkers for renal cell carcinoma in plasma samples measured using liquid chromatography-mass spectrometry and gas chromatography-mass spectrometry. Kun Zhai, et al. Sci Rep. 2025;15(NA). PMC12479918, F4
Pathway figure: Tryptophan metabolism according to the KEGG database
